pifithrin (part 2 of 2)
Homo sapiens, Comparative Toxicogenomics Database, MeSH C121565

- [pifithrin co-treated with Quercetin] results in increased phosphorylation of PRKAA1 protein (PMID 24535669)
- pifithrin inhibits the reaction [Capsaicin results in increased phosphorylation of PRKDC protein] (PMID 22226932)
- pifithrin inhibits the reaction [5-Methoxypsoralen results in increased expression of PTEN protein] (PMID 30576070)
- pifithrin inhibits the reaction [tetrachlorobenzoquinone results in decreased expression of RAD51 protein] (PMID 27989139)
- [pifithrin co-treated with Paclitaxel] results in increased phosphorylation of RAF1 protein (PMID 18516295)
- pifithrin inhibits the reaction [sodium arsenite results in increased expression of SESN1 mRNA] (PMID 26148435)
- [pifithrin co-treated with Arsenic Trioxide] results in increased expression of SESN2 mRNA (PMID 35030298)
- [pifithrin co-treated with Quercetin] results in increased expression of SESN2 protein (PMID 24535669)
- pifithrin inhibits the reaction [icaritin results in decreased expression of SLC2A1 mRNA] (PMID 38431053)
- pifithrin inhibits the reaction [icaritin results in decreased expression of SLC2A1 protein] (PMID 38431053)
- pifithrin inhibits the reaction [Tetrachlorodibenzodioxin results in increased expression of SNAI1 mRNA] (PMID 20064835)
- pifithrin inhibits the reaction [SOX30 protein results in increased expression of TP53 mRNA] (PMID 25435374)
- pifithrin inhibits the reaction [SOX30 protein results in increased expression of TP53 protein] (PMID 25435374)
- pifithrin inhibits the reaction [Tetrachlorodibenzodioxin results in increased expression of STK17A mRNA] (PMID 20064835)
- [pifithrin co-treated with cobaltous chloride] results in increased expression of and affects the localization of TP53 protein (PMID 23380477)
- pifithrin inhibits the reaction [3-(2-hydroxy-4-(1,1-dimethylheptyl)phenyl)-4-(3-hydroxypropyl)cyclohexanol results in increased expression of TP53 protein] (PMID 32540572)
- pifithrin inhibits the reaction [[Air Pollutants results in increased abundance of Benzo(a)pyrene] which results in increased expression of TP53 mRNA] (PMID 36982514)
- pifithrin inhibits the reaction [Asbestos, Amosite affects the localization of TP53 protein] (PMID 16357363)
- pifithrin inhibits the reaction [Asbestos, Amosite results in increased expression of TP53 protein] (PMID 16357363)
- pifithrin inhibits the reaction [Benzo(a)pyrene results in increased expression of TP53 protein] (PMID 16258175)
- pifithrin inhibits the reaction [Capsaicin results in increased phosphorylation of and results in increased activity of TP53 protein] (PMID 22226932)
- pifithrin inhibits the reaction [Celecoxib results in increased expression of TP53 protein] (PMID 19706164)
- pifithrin inhibits the reaction [Cisplatin results in increased expression of TP53 protein] (PMID 21660965)
- pifithrin inhibits the reaction [di-n-propyldithiocarbamate results in increased expression of and results in increased phosphorylation of TP53 protein] (PMID 32687844)
- pifithrin inhibits the reaction [Ellagic Acid promotes the reaction [Quercetin results in increased phosphorylation of TP53 protein]] (PMID 15735102)
- pifithrin inhibits the reaction [Etoposide results in increased activity of TP53 protein] (PMID 16882877)
- pifithrin inhibits the reaction [goniothalamin results in increased phosphorylation of and results in increased expression of TP53 protein] (PMID 21810437)
- pifithrin inhibits the reaction [olaquindox results in decreased expression of TP53 protein] (PMID 28757460)
- pifithrin inhibits the reaction [Pyrroles analog results in increased phosphorylation of TP53 protein] (PMID 30543781)
- pifithrin inhibits the reaction [Quercetin results in increased phosphorylation of TP53 protein] (PMID 15735102, 22983795)
- pifithrin inhibits the reaction [Reactive Oxygen Species affects the localization of TP53 protein] (PMID 26884717)
- pifithrin inhibits the reaction [Resveratrol results in increased expression of and results in increased phosphorylation of TP53 protein] (PMID 11889192)
- pifithrin inhibits the reaction [Resveratrol results in increased phosphorylation of TP53 protein] (PMID 16814113)
- pifithrin inhibits the reaction [Silybin results in increased phosphorylation of TP53 protein] (PMID 16777994)
- pifithrin inhibits the reaction [Simvastatin results in increased expression of TP53 protein] (PMID 20045437)
- pifithrin inhibits the reaction [Smoke analog results in increased expression of TP53 mRNA] (PMID 23665932)
- pifithrin inhibits the reaction [TP53 protein results in increased susceptibility to Resveratrol] (PMID 23152798)
- pifithrin inhibits the reaction [TP53 protein results in increased susceptibility to trichostatin A] (PMID 16467109)
- pifithrin inhibits the reaction [TP53 results in increased susceptibility to Celecoxib] (PMID 19706164)
- [pifithrin results in decreased activity of TP53 protein] which results in decreased susceptibility to Oxaliplatin (PMID 20708607)
- pifithrin results in decreased expression of and results in decreased phosphorylation of TP53 protein (PMID 32687844)
- pifithrin results in decreased susceptibility to [Oxaliplatin results in increased expression of TP53 protein] (PMID 20708607)
- pifithrin results in decreased susceptibility to [Oxaliplatin results in increased expression of TP53 protein modified form] (PMID 20708607)
- pifithrin inhibits the reaction [Etoposide results in increased expression of and affects the localization of TP53BP1 protein] (PMID 26259609)
- pifithrin inhibits the reaction [Particulate Matter affects the localization of TRP53 protein] (PMID 16946128)
- pifithrin inhibits the reaction [Particulate Matter results in increased expression of TRP53 mRNA] (PMID 16946128)
- pifithrin inhibits the reaction [Particulate Matter results in increased expression of TRP53 protein] (PMID 16946128)
- pifithrin inhibits the reaction [di-n-propyldithiocarbamate results in decreased expression of VIM protein] (PMID 32687844)
- benzyloxycarbonylleucyl-leucyl-leucine aldehyde inhibits the reaction [[pifithrin co-treated with Topotecan] results in increased degradation of XIAP protein] (PMID 19812371)
- [Topotecan co-treated with pifithrin] results in increased degradation of XIAP protein (PMID 19812371)
- pifithrin inhibits the reaction [benzo(a)pyrene diolepoxide I results in increased expression of XPC mRNA] (PMID 27694624)

Effects on cell and tissue processes:
- pifithrin results in increased activation of protein kinase B activity, in Cornea, Epithelial Cells, Cell Line (PMID 28483490)
- pifithrin inhibits the reaction [Smoke analog results in increased apoptotic DNA fragmentation], in Lung, Epithelial Cells, Cell Line (PMID 23665932)
- pifithrin inhibits the reaction [5-Methoxypsoralen results in increased apoptotic process], in Colon, Cell Line, Tumor (PMID 30576070)
- pifithrin inhibits the reaction [cyanoginosin LR results in increased apoptotic process], in HEK293 Cells (PMID 20421190)
- pifithrin inhibits the reaction [Fingolimod Hydrochloride results in increased apoptotic process], in Brain, Cell Line, Tumor (PMID 25939952)
- pifithrin inhibits the reaction [[Oxaliplatin co-treated with Ursodeoxycholic Acid] results in increased apoptotic process], in Hep G2 Cells (PMID 19728331)
- pifithrin inhibits the reaction [Simvastatin results in increased apoptotic process], in Lung, Muscle, Smooth, Cells, Cultured (PMID 20045437)
- pifithrin inhibits the reaction [Smoke analog results in increased apoptotic process], in Lung, Epithelial Cells, Cell Line (PMID 23665932)
- pifithrin inhibits the reaction [Temozolomide results in increased apoptotic process], in Brain, Cell Line, Tumor (PMID 26418950)
- pifithrin promotes the reaction [Nimustine results in increased apoptotic process], in Brain, Cell Line, Tumor (PMID 26418950)
- pifithrin promotes the reaction [Topotecan results in increased apoptotic process], in Neuroglia, Cell Line, Tumor (PMID 19812371)
- pifithrin results in increased apoptotic process, in Neuroglia, Cell Line, Tumor (PMID 19706164)
- [pifithrin results in increased susceptibility to Plant Preparations] which results in increased apoptotic process, in Hep G2 Cells (PMID 29698619)
- pifithrin inhibits the reaction [Cadmium Chloride results in increased cell death], in Kidney Tubules, Proximal, Epithelial Cells, Cell Line (PMID 25118938)
- [pifithrin results in increased susceptibility to Plant Preparations] which results in decreased cell growth, in Hep G2 Cells (PMID 29698619)
- pifithrin inhibits the reaction [Celecoxib results in decreased cell population proliferation], in Neuroglia, Cell Line, Tumor (PMID 19706164)
- pifithrin inhibits the reaction [Decitabine results in decreased cell population proliferation], in Prostate, Tumor Cells, Cultured (PMID 15753979)
- pifithrin inhibits the reaction [Docosahexaenoic Acids results in decreased cell population proliferation], in Hep G2 Cells (PMID 25448278)
- pifithrin inhibits the reaction [Docosahexaenoic Acids results in decreased cell population proliferation], in Liver, Cell Line, Tumor (PMID 25448278)
- pifithrin inhibits the reaction [Etoposide results in decreased cell population proliferation], in Fibroblasts, Cell Line (PMID 16882877)
- pifithrin promotes the reaction [Arsenic Trioxide results in decreased cell population proliferation], in HCT116 Cells (PMID 35030298)
- pifithrin affects the reaction [Arsenic Trioxide results in decreased cellular metabolic process], in Lung, Cell Line, Tumor (PMID 35030298)
- pifithrin inhibits the reaction [aristolochic acid I results in decreased cellular metabolic process], in Urinary Bladder, Cell Line, Tumor (PMID 33938965)
- [pifithrin results in increased susceptibility to Arsenic Trioxide] which results in decreased cellular metabolic process, in MCF-7 Cells (PMID 35030298)
- [pifithrin results in increased susceptibility to Arsenic Trioxide] which results in decreased cellular metabolic process, in HCT116 Cells (PMID 35030298)
- [pifithrin results in increased susceptibility to Arsenic Trioxide] which results in decreased cellular metabolic process, in A549 Cells (PMID 35030298)
- pifithrin inhibits the reaction [Etoposide results in increased cellular respiration], in Kidney Tubules, Proximal, Cell Line (PMID 26259609)
- pifithrin inhibits the reaction [Silver analog results in increased cellular response to DNA damage stimulus], in Bronchi, Epithelial Cells, Cell Line (PMID 24849675)
- pifithrin promotes the reaction [[aristolochic acid I results in increased cellular response to DNA damage stimulus] which results in increased abundance of 7-(deoxyadenosin-N(6)-yl)aristolactam I analog], in Urinary Bladder, Cell Line, Tumor (PMID 33938965)
- pifithrin inhibits the reaction [aristolochic acid I results in increased cysteine-type endopeptidase activity involved in apoptotic process], in Urinary Bladder, Cell Line, Tumor (PMID 33938965)
- pifithrin inhibits the reaction [Docosahexaenoic Acids results in increased detection of oxidative stress], in Hep G2 Cells (PMID 25448278)
- pifithrin inhibits the reaction [[5-Methoxypsoralen results in increased negative regulation of mitotic cell cycle] which affects G0 to G1 transition], in Colon, Cell Line, Tumor (PMID 30576070)
- pifithrin inhibits the reaction [N-acetylsphingosine results in increased negative regulation of cell population proliferation], in Neural Stem Cells, Cell Line, Tumor (PMID 24420784)
- pifithrin inhibits the reaction [[Cysteine Proteinase Inhibitors results in decreased activity of USP8 protein] which results in increased negative regulation of G2/M transition of mitotic cell cycle], in Esophagus, Cell Line, Tumor (PMID 35022897)
- pifithrin affects the reaction [sodium arsenite results in increased negative regulation of mitotic cell cycle], in MCF-7 Cells (PMID 26148435)
- pifithrin inhibits the reaction [2,3,5-trichloro-6-phenyl-(1,4)benzoquinone results in increased negative regulation of mitotic cell cycle], in Hep G2 Cells (PMID 26451628)
- pifithrin inhibits the reaction [5-Methoxypsoralen results in increased negative regulation of mitotic cell cycle], in Colon, Cell Line, Tumor (PMID 30576070)
- pifithrin promotes the reaction [Etoposide results in increased nitric oxide biosynthetic process], in Kidney Tubules, Proximal, Cell Line (PMID 26259609)
- pifithrin inhibits the reaction [Benzo(a)pyrene results in increased plasma membrane fusion], in Trophoblasts, Cell Line, Tumor (PMID 24361490)
- pifithrin inhibits the reaction [Quercetin results in increased positive regulation of apoptotic DNA fragmentation], in Synovial Membrane, Fibroblasts, Cells, Cultured (PMID 22983795)
- [pifithrin co-treated with cobaltous chloride] results in decreased positive regulation of apoptotic process, in Neurons, Cell Line, Tumor (PMID 23380477)
- pifithrin inhibits the reaction [2,3,5-trichloro-6-phenyl-(1,4)benzoquinone results in increased positive regulation of apoptotic process], in Hep G2 Cells (PMID 26451628)
- pifithrin inhibits the reaction [2,5-diaziridinyl-3-(hydroxymethyl)-6-methyl-1,4-benzoquinone analog results in increased positive regulation of apoptotic process], in Lung, Cell Line, Tumor (PMID 26630137)
- pifithrin inhibits the reaction [[benzo(a)pyrene diolepoxide I results in increased positive regulation of response to DNA damage stimulus] inhibits the reaction [benzo(a)pyrene diolepoxide I results in increased positive regulation of apoptotic process]], in Foreskin, Fibroblasts, Cell Line (PMID 27694624)
- pifithrin inhibits the reaction [SOX30 protein results in increased positive regulation of apoptotic process], in Lung, Cell Line, Tumor (PMID 25435374)
- pifithrin inhibits the reaction [Reactive Oxygen Species results in decreased positive regulation of ATP biosynthetic process], in Hep G2 Cells (PMID 26884717)
- pifithrin inhibits the reaction [Asbestos, Serpentine results in increased positive regulation of autophagosome assembly], in Lung, Epithelial Cells, Cell Line, Tumor (PMID 24735948)
- pifithrin inhibits the reaction [[Cysteine Proteinase Inhibitors results in decreased activity of USP8 protein] which results in increased positive regulation of autophagosome assembly], in Esophagus, Cell Line, Tumor (PMID 35022897)
- pifithrin results in decreased positive regulation of autophagosome assembly, in Lung, Epithelial Cells, Cell Line, Tumor (PMID 24735948)
- [pifithrin co-treated with cobaltous chloride] results in increased positive regulation of autophagy, in Neurons, Cell Line, Tumor (PMID 23380477)
- pifithrin inhibits the reaction [tetrachlorobenzoquinone results in increased positive regulation of cell death], in Mammary Glands, Human, Cell Line, Tumor (PMID 27989139)
- pifithrin promotes the reaction [Etoposide results in increased positive regulation of cell death], in Fibroblasts (PMID 26259609)
- pifithrin promotes the reaction [fotemustine results in increased positive regulation of cell death], in Neuroglia, Cell Line, Tumor (PMID 25125662)
- pifithrin results in increased positive regulation of cell death, in Kidney Tubules, Proximal, Cell Line (PMID 26259609)
- pifithrin inhibits the reaction [SOX30 protein results in decreased positive regulation of cell population proliferation], in Lung, Cell Line, Tumor (PMID 25435374)
- pifithrin inhibits the reaction [[benzo(a)pyrene diolepoxide I results in increased positive regulation of response to DNA damage stimulus] inhibits the reaction [benzo(a)pyrene diolepoxide I results in increased positive regulation of G1/S transition of mitotic cell cycle]], in Foreskin, Fibroblasts, Cell Line (PMID 27694624)
- pifithrin inhibits the reaction [[Cysteine Proteinase Inhibitors results in decreased activity of USP8 protein] which results in increased positive regulation of intrinsic apoptotic signaling pathway by p53 class mediator], in Esophagus, Cell Line, Tumor (PMID 35022897)
- pifithrin inhibits the reaction [Reactive Oxygen Species results in decreased positive regulation of mitochondrial membrane potential], in Hep G2 Cells, Mitochondria (PMID 26884717)
- pifithrin inhibits the reaction [Reactive Oxygen Species results in increased positive regulation of protein targeting to mitochondrion], in Hep G2 Cells, Mitochondria (PMID 26884717)
- pifithrin inhibits the reaction [[Reactive Oxygen Species results in increased positive regulation of protein targeting to mitochondrion] which affects the localization of TP53 protein], in Hep G2 Cells, Mitochondria (PMID 26884717)
- pifithrin inhibits the reaction [Pyrroles analog results in increased positive regulation of release of cytochrome c from mitochondria], in Mammary Glands, Human, Cell Line, Tumor (PMID 30543781)
- pifithrin inhibits the reaction [Reactive Oxygen Species results in increased positive regulation of release of cytochrome c from mitochondria], in Hep G2 Cells, Mitochondria (PMID 26884717)
- pifithrin inhibits the reaction [benzo(a)pyrene diolepoxide I results in increased positive regulation of response to DNA damage stimulus], in Foreskin, Fibroblasts, Cell Line (PMID 27694624)
- pifithrin inhibits the reaction [[benzo(a)pyrene diolepoxide I results in increased positive regulation of response to DNA damage stimulus] which affects the susceptibility to benzo(a)pyrene diolepoxide I], in Foreskin, Fibroblasts, Cell Line (PMID 27694624)
- pifithrin inhibits the reaction [[Cysteine Proteinase Inhibitors results in decreased activity of USP8 protein] which results in increased protein lipidation involved in autophagosome assembly], in Esophagus, Cell Line, Tumor (PMID 35022897)
- pifithrin inhibits the reaction [Etoposide results in increased reactive oxygen species biosynthetic process], in Kidney Tubules, Proximal, Cell Line (PMID 26259609)
- [pifithrin results in increased susceptibility to Plant Preparations] which results in increased reactive oxygen species biosynthetic process, in Hep G2 Cells (PMID 29698619)
- pifithrin inhibits the reaction [[di-n-propyldithiocarbamate affects reactive oxygen species metabolic process] which results in increased abundance of Reactive Oxygen Species], in Stomach, Cell Line, Tumor (PMID 32687844)
- pifithrin inhibits the reaction [Fingolimod Hydrochloride results in increased reactive oxygen species metabolic process], in Brain, Cell Line, Tumor (PMID 25939952)
- pifithrin affects regulation of heart contraction, in Myocytes, Cardiac, Stem Cells, Cells, Cultured (PMID 29397400)
- pifithrin affects the reaction [Etoposide affects regulation of heart contraction], in Myocytes, Cardiac, Stem Cells, Cells, Cultured (PMID 29397400)
- pifithrin inhibits the reaction [Docosahexaenoic Acids affects regulation of mitochondrial membrane potential], in Hep G2 Cells (PMID 25448278)
- pifithrin inhibits the reaction [Docosahexaenoic Acids results in increased release of cytochrome c from mitochondria], in Hep G2 Cells (PMID 25448278)
